N2 Dental Cement
Homo sapiens, Comparative Toxicogenomics Database, MeSH C003799

N2 Dental Cement results in increased expression of mRNA:
- CXCL8, IL6 (PMID 16123706)
- PTGS2 (PMID 12615477)
- TNFSF11 (PMID 19249596)

N2 Dental Cement results in increased expression of protein:
- PTGS2 (PMID 12615477)
- TNFSF11 (PMID 19249596)
